UDP-3-acetamido-2,3-dideoxy-2-(seryl)amino-α-D-glucuronamide biosynthesis

Organisms with evidence: not recorded in this copy
Source: MetaCyc
The source copy stores no step order; order and directions below are inferred from shared metabolites.

Reaction steps:
1. UDP-2,3-diacetamido-2,3-dideoxy-α-D-glucuronate + H2O => UDP-3-acetamido-2-amino-2,3-dideoxy-alpha-D-glucuronate + acetate (EC 3.5.1.-; RXN-22154)
   enzyme: UDP-2,3-diacetamido-2,3-dideoxy-alpha-D-glucuronate deacetylase, gene not recorded
2. UDP-3-acetamido-2-amino-2,3-dideoxy-alpha-D-glucuronate + L-serine => UDP-3-acetamido-2-(seryl)amino-2,3-dideoxy-alpha-D-glucuronate + H2O (RXN-22155)
   enzyme: UDP-3-acetamido-2-amino-2,3-dideoxy-alpha-D-glucuronate 2-N-seryltransferase, gene not recorded
3. UDP-3-acetamido-2-(seryl)amino-2,3-dideoxy-alpha-D-glucuronate + L-glutamine + ATP + H2O => UDP-3-acetamido-2,3-dideoxy-2-(seryl)amino-alpha-D-glucuronamide + L-glutamate + ADP + phosphate + H+ (EC 6.3.5.-; RXN-22159)
   enzyme: UDP-3-acetamido-2-(seryl)amino-2,3-dideoxy-alpha-D-glucuronate amidotransferase, gene not recorded

Identifier: PWY-8229
Synonyms: UDP-3-acetamido-2,3-dideoxy-2-(seryl)amino-α-D-glucuronamide biosynthesis; UDP-Glc(2NSer)(3NAc)AN biosynthesis; Wbp/Vim pathway
Pathway class: UDP-sugar Biosynthesis
Expected taxonomic range: Bacteria
